Pathway figure: Role for PI3KG signaling in core symptoms of ADHDPI3KG is abundant in noradrenergic neurons of the locus coeruleus (LC), which constitute the main source of noradrenaline in the brain
Paper: PI3K signaling in the locus coeruleus: a new molecular pathway for ADHD research. Emmanuel Darcq, et al. EMBO Mol Med. 2015 Jul;7(7):859-861. PMC4520651, F1

Caption: Role for PI3Kγ signaling in core symptoms of ADHDPI3Kγ is abundant in noradrenergic neurons of the locus coeruleus (LC), which constitute the main source of noradrenaline in the brain. PI3Kγ gene KO in the mouse leads to increased CREB activation via elevation of cAMP levels in the LC and alters the dopamine/noradrenaline (DA/NA) balance in projection areas (prefrontal cortex and striatum). Those modifications facilitate the development of core ADHD-related phenotypes, including hyperactivity and attention deficits, as well as secondary features such as memory and social impairments. Overexpression of CREB in the LC of normal animals produces similar behavioral changes, and down-regulation of CREB activity in the LC of mutant mice reverses the phenotype.
